Text mining of the figure suggests these Homo sapiens genes: IGF1R, PIK3R6, ERBB2, PIK3CA, ERBB3, PIK3R5, AKT2, MET, PIK3CB, AKT1, AKT3, PIK3CD, PIK3CG, PIK3R3, PIK3R4

Caption: General mechanisms of resistance to trastuzumab: presence of signaling through an alternate receptor and/or pathway. Signaling may continue regardless of trastuzumab binding to HER2 when other receptors remain active on the tumor cell. The activity of certain receptors may also increase as a result of trastuzumab blockage of HER2, as a cell survival mechanism (see text for details). Trastuzumab-induced growth inhibition in HER2-overexpressing cells can be compensated for by increased IGF-IR signaling, resulting in resistance to trastuzumab. In preclinical models in which HER2-overexpressing tumor cells are cultured in the presence of ligand, resembling what is likely to happen in vivo, trastuzumab does not interfere with HER2/HER3 heterodimerization and therefore does not block signaling from these heterodimers (). c-Met is frequently co-expressed with HER2 in cell lines and contributes to trastuzumab resistance through sustained Akt activation.
Paper: Resistance to Trastuzumab in Breast Cancer. Paula R. Pohlmann, et al. Clin Cancer Res. ;15(24):7479-7491. PMC3471537, F5
Pathway figure: General mechanisms of resistance to trastuzumab: presence of signaling through an alternate receptor and/or pathway
